Pathway: dUMP biosynthesis
Organism: Stenotrophomonas maltophilia (strain K279a)

Class: Pyrimidine metabolism

Sub-pathway: dUMP from dCTP (dUTP route)
Step 1 of 2: dCTP deaminase, gene dcd (Smlt3442), UniProt B2FP14, EC 3.5.4.13
  dCTP + H2O + H(+) = dUTP + NH4(+) [RHEA:22680]
  Evidence for the pathway: by sequence model
